MNXR144130: 4-amino-2,6-dinitrotoluene 4-N-glucosyltransferase

Reaction: UDP + 4-amino-2,6-dinitrotoluene beta-D-glucoside + H(+) = UDP-alpha-D-glucose + 4-amino-2,6-dinitrotoluene
Mass and charge balanced.
Compounds:
- UDP (MNXM1102128; chebi:58223), C9H11N2O12P2, charge -3, SMILES O=C1C=CN([C@@H]2O[C@H](COP(=O)([O-])OP(=O)([O-])[O-])[C@@H](O)[C@H]2O)C(=O)N1
- 4-amino-2,6-dinitrotoluene beta-D-glucoside (MNXM14706; chebi:231524), C13H17N3O9, charge 0, SMILES CC1=C([N+](=O)[O-])C=C(N[C@@H]2O[C@H](CO)[C@@H](O)[C@H](O)[C@H]2O)C=C1[N+](=O)[O-]
- H(+) (MNXM1; mnx:PROTON), H, charge 1, SMILES [H+]
- UDP-alpha-D-glucose (MNXM1364019; chebi:58885), C15H22N2O17P2, charge -2, SMILES O=C1C=CN([C@@H]2O[C@H](COP(=O)([O-])OP(=O)([O-])O[C@H]3O[C@H](CO)[C@@H](O)[C@H](O)[C@H]3O)[C@@H](O)[C@H]2O)C(=O)N1
- 4-amino-2,6-dinitrotoluene (MNXM3497; chebi:77424), C7H7N3O4, charge 0, SMILES CC1=C([N+](=O)[O-])C=C(N)C=C1[N+](=O)[O-]
EC numbers: 2.4.1

The same reaction in each source database:
- MetaCyc RXN-9751 (4-amino-2,6-dinitrotoluene 4-N-glucosyltransferase): UDP-alpha-D-glucose + 4-amino-2,6-dinitrotoluene => 4-amino-2,6-dinitrotoluene glucoside + UDP + 2 H+
- Rhea 80491: 4-amino-2,6-dinitrotoluene + UDP-alpha-D-glucose = 4-amino-2,6-dinitrotoluene beta-D-glucoside + UDP + H(+)
- ModelSEED rxn25810 (RXN-9751.c): 4-Amino-2,6-dinitrotoluene + UDP-GLUCOSE = UDP + 4-ADNT glucoside
- ModelSEED rxn37430 (RXN-9751.c.metaexp.CPD-12575; 4-amino-2,6-dinitrotoluene 4-N-glucosyltransferase): UDP-glucose + 4-Amino-2,6-dinitrotoluene = UDP + 4-ADNT glucoside
